Organism: Listeria monocytogenes serovar 1/2a (strain ATCC BAA-679 / EGD-e)

Sub-pathway: L-methionine from L-homocysteine (MetE route)
Step 1 of 1: 5-methyltetrahydropteroyltriglutamate--homocysteine methyltransferase, gene metE (lmo1681), UniProt Q8Y6K3, EC 2.1.1.14
  5-methyltetrahydropteroyltri-L-glutamate + L-homocysteine = tetrahydropteroyltri-L-glutamate + L-methionine [RHEA:21196]
  Cofactors: Zn(2+)
  Evidence for the pathway: by sequence model

Sub-pathway: O-acetyl-L-homoserine from L-homoserine
Step 1 of 1: Homoserine O-acetyltransferase, gene metXA (lmo0594), UniProt Q8Y9D6, EC 2.3.1.31
  L-homoserine + acetyl-CoA = O-acetyl-L-homoserine + CoA [RHEA:13701]
  Location: Cytoplasm
  Function: Transfers an acetyl group from acetyl-CoA to L-homoserine, forming acetyl-L-homoserine.
  Evidence for the pathway: by sequence model

Pathway: L-methionine biosynthesis via de novo pathway (amino-acid biosynthesis) in Listeria monocytogenes serovar 1/2a (strain ATCC BAA-679 / EGD-e).
